EC 3.2.1.36: hyaluronoglucuronidase

Other names: hyaluronidase
Class: Hydrolases (EC 3.-.-.-) > Glycosylases (EC 3.2.-.-) > Glycosidases, i.e. enzymes hydrolyzing O- and S-glycosyl compounds (EC 3.2.1.-)
Reaction catalysed:
- Random hydrolysis of (1->3)-linkages between beta-D-glucuronate and N-acetyl-D-glucosamine residues in hyaluronate

Swiss-Prot proteins (1 in 1 organisms):
- Hirudo nipponia (Korean blood-sucking leech): X4Y2L4
